# Transforming protein RhoA (RHOA, UniProt P61586)

Organism: Homo sapiens
Cofactors: Magnesium

## Reactions it takes part in
Ras-related protein Ral-A + Transforming protein RhoA => Phospholipase D1

## Regulation
Transforming protein RhoA activates (+) Phospholipase D1

## Function
Regulates a signal transduction pathway linking plasma membrane receptors to the assembly of focal adhesions and actin stress fibers. Involved in a microtubule-dependent signal that is required for the myosin contractile ring formation during cell cycle cytokinesis. Plays an essential role in cleavage furrow formation. Required for the apical junction formation of keratinocyte cell-cell adhesion. Stimulates PKN2 kinase activity. May be an activator of PLCE1. Activated by ARHGEF2, which promotes the exchange of GDP for GTP. Essential for the SPATA13-mediated regulation of cell migration and adhesion assembly and disassembly. The MEMO1-RHOA-DIAPH1 signaling pathway plays an important role in ERBB2-dependent stabilization of microtubules at the cell cortex. It controls the localization of APC and CLASP2 to the cell membrane, via the regulation of GSK3B activity. In turn, membrane-bound APC allows the localization of the MACF1 to the cell membrane, which is required for microtubule capture and stabilization. Regulates a signal transduction pathway linking plasma membrane receptors to the assembly of focal adhesions and actin stress fibers. Involved in a microtubule-dependent signal that is required for the myosin contractile ring formation during cell cycle cytokinesis. Plays an essential role in cleavage furrow formation. Required for the apical junction formation of keratinocyte cell-cell adhesion. May be an activator of PLCE1. Activated by ARHGEF2, which promotes the exchange of GDP for GTP. Essential for the SPATA13-mediated regulation of cell migration and adhesion assembly and disassembly. The MEMO1-RHOA-DIAPH1 signaling pathway plays an important role in ERBB2-dependent stabilization of microtubules at the cell cortex. It controls the localization of APC and CLASP2 to the cell membrane, via the regulation of GSK3B activity. In turn, membrane-bound APC allows the localization of the MACF1 to the cell membrane, which is required for microtubule capture and stabilization (By similarity). Regulates KCNA2 potassium channel activity by reducing its location at the cell surface in response to CHRM1 activation; promotes KCNA2 endocytosis (PubMed:9635436, PubMed:19403695).